Regulon: MET32 regulon
Organism: Saccharomyces cerevisiae S288c
Source: YEASTRACT+ (part 1 of 2)
Targets: 5170 genes: 415 with DNA binding evidence, 5099 with expression evidence, 344 with both
Sign: positive means that the factor raises the gene's expression
Systematic name: YDR253C
Product: Met32p

EMSA (direct evidence; Cormier 2010, PMID 20392822). Strain in vitro. Condition: E. coli cell extracts expressing polyhistidine-tagged Met32 or not were incubated with equimolar amounts of the indicated 32P-labeled DNA fragments. Genes bound (1):
PDC6

ChIP (direct evidence; Cormier 2010, PMID 20392822). Strain W303. Condition: Isogenic strain expressing Myc-tagged Met32 was grown to early log phase in YPD medium and exposed to 0.5 mM Cd2+. Binding to PDC6 upstream region (from -455 to -306 relative to ATG). Genes bound (1):
PDC6

ChIP (direct evidence; Cormier 2010, PMID 20392822). Strain W303. Condition: Isogenic strain expressing Myc-tagged version of Met32 was grown to early log phase in YPD medium and exposed to 0.5mM Cd2+. Genes bound (4):
PDC6, MET17, MET2, MET16

ChIP (direct evidence; Carrillo 2012, PMID 22438580). Strain W303. Condition: 90 min of Met4 induction. Genes bound (7):
SAM2, MUP1, GSH1, MET14, MMP1, MET17, MET16

ChIP (direct evidence; Ndoja 2014, PMID 24613342). Strain S288c. Condition: Met32 was C-terminally tagged with 13xMyc at the endogenous MET32 locus in the ufd1-1 strain. This strain was grown in YPD at 25 .C to log phase and shifted to 37 .C for 30 min. Met32 occupancy at the MET17 promoter was monitored by ChIP with anti-Myc antibodies. Genes bound (1):
MET17

EMSA (direct evidence; Blaiseau 1998, PMID 9799240). Strain S288c. Genes bound (1):
MET28

Chip-on-chip (direct evidence; Harbison 2004, PMID 15343339). Strain S288c. Condition: YPD medium; mid-log phase. Genes bound (34):
VMA2, SDS24, SRB8, UME6, MSS4, CTA1, RMD6, TMA20, FAA2, TPA1, YER134C, HAP2, YGL235W, MCM6, MRF1, BUB1, TOM71, RPA34, ALT1, XDJ1, IDP2, VID22, STP3, TCB3, ATG34,
MET22, RBG1, FUN12, MTW1, TPD3, GAL10, GAL1, YPR158W-A, YPR158W-B

Chip-on-chip (direct evidence; Harbison 2004, PMID 15343339). Strain S288c. Condition: SC medium; mid-log phase. Genes bound (41):
MET8, CSM1, YCR087W, RAD59, USO1, SED1, YDR544C, YRF1-1, MET6, IES5, YER189W, YRF1-2, MET10, ZRT1, FZF1, STR3, MUP1, ADE3, MVB12, MNT3, MET3, MET5, IML1, MET14, LMO1,
MMM1, SUL2, YLR179C, SAM1, HRI1, MET17, YLR428C, SEN1, FDO1, MET2, MET16, NUT2, CYS3, RPL23A, RPS11B, BNA3

Chip-on-chip (direct evidence; Carrillo 2012, PMID 22438580). Strain W303. Condition: 90 min of Met4 induction. Genes bound (355):
SEO1, YBR116C, TKL2, TEF2, TBS1, APD1, MET8, PCS60, YBR224W, YBR225W, VBA2, SUL1, PHO89, AGP1, KCC4, CIT2, PGK1, BUD23, ARE1, GIT1, GGC1, AIT1, HNT1, YDL124W, MRK1,
RAD59, USO1, PSA1, KNH1, STP4, YDR010C, SNQ2, ENA1, RSM10, BAP3, HEM12, CDC34, PST1, IPT1, SNF11, SED1, YDR095C, GIS1, ALT2, STB3, CRF1, COX20, HEM1, VHS1, MET32,
CHL4, YAP6, THI74, UGO1, RPL27B, SAM2, GNP1, SMT3, SNA2, RMD6, DLD3, PRB1, HHY1, GLY1, YEL045C, IES6, PMP2, GTT3, SBH2, GPA2, SPO73, HOM3, DOT6, MET6, YER152C,
PET122, OXA1, BMH1, AGP3, FRS2, GAT1, MET10, MTO1, ADE57, STR3, ATG1, MET13, PYC1, RIM8, GSC2, YGR050C, MUP1, ERG25, PDC6, DAM1, ECL1, GTO1, CYS4, CHO2, RTS3,
RNR4, ADE3, RTA1, RPS0A, ENO1, PXR1, YOR1, YHL037C, MUP3, RIM4, ERG11, TDA3, RPL27A, RPS27B, ECM12, YHR033W, DOG2, PCL5, KSP1, SAM35, PAL2, BIG1, KIC1, YHR112C, APE4,
SPL2, ARO9, RPL42B, CHS7, FMO1, GND1, SOA1, YIL165C, NIT1, RHO3, SER33, VHR1, YIL055C, YIL054W, SYG1, MET30, MET28, YAP5, YIR042C, OPT1, PEX2, RPS22A, RPL39, CIS3, GSH1,
LSB6, MET3, IME1, SFC1, RSM7, YJR115W, JHD2, DMO1, RPS5, RSF2, MET5, IML1, HOM6, RPS4A, YJR146W, HMS2, FAS1, GPM1, MYO3, RRN3, HAP4, CWP1, YJU3, MSN4, MMO1,
LAC1, CAP1, MET14, YKR040C, UTH1, PTR2, MHT1, MMP1, YLL059C, HSU1, JLP1, YCT1, TPO1, PUF3, YEH1, PSR1, SMF3, GAL2, SUL2, YLR112W, TIS11, RKM5, YLR179C, SAM1, RPL37A,
YLR235C, YLR236C, THI7, CSC1, PDR8, BOP2, EXG1, HRI1, MET17, TMA10, FKS1, DIF1, CAR2, YML101C-A, CUE4, TSL1, RPM2, YML089C, UFO1, CYB2, RPS18B, ERG6, YAP1, PLB1, ADI1,
HXT2, ERG5, SOK2, MSN2, MOT3, YMR122C, GID8, GAT2, RPL13B, RPS16A, NDE1, YMR194C-A, ICY1, HOR7, YMR254C, GFD1, BUL1, DSK2, CAF120, MET2, SIP3, FOL1, MPA43, ZWF1, PDR16,
POP1, ADE12, YNL208W, DUG3, YGP1, MPF1, YNL143C, MEP2, LEU4, MET4, RAS2, IDH1, NCE103, PBI2, HEF3, SOL1, BDS1, YOL163W, YOL162W, MDY2, SHR5, MET22, DDR2, HTZ1, PLB3,
CRS5, HMS1, VHS3, OST3, RKI1, RPS7A, ORT1, PDR5, YRR1, DDP1, WTM1, RPL33B, IRC13, YOR302W, CPA1, MCH5, COT1, FRT1, MYO2, TYE7, PUT4, CIN1, AMF1, SAM3, ATG41,
GRE1, FMP40, CUP9, GIP3, ISU1, YPL068C, YPL062W, LCL1, LGE1, LEE1, KTR6, OAZ1, VTC3, CTF19, IRC15, SWI1, GLN1, IRC16, YPR039W, TIP41, ROX1, RGC1, NCE102, YPR150W, URN1,
MAY24, CUR1, MET16, NUT2, OPT2, GDH3, BDH2, ACS1, FLC2, CLN3, CYS3, SSA1, EFB1, ROX3, RPL32, MOH1, RRT1, YBL029W, YBL028C, RPL19B, DSF2, IPP1, GAL10, GAL1, REG2,
NRG2, HSP26, BNA3, TDH1, MHP1

ChIP-exo (direct evidence; Rossi 2021, PMID 33692541). Strain BY4741. Condition: YPD medium, 25.C. Genes bound (33):
TEF2, TBS1, APD1, SAM2, IES5, STR3, MND1, SCS3, MET13, MUP1, YCH1, ADE3, MET30, MET28, YAP5, OPT1, PEX2, GSH1, LSB6, SHM2, REX2, YLR179C, SAM1, MET2, ENV9,
SRL1, TEF1, DEP1, CYS3, NUP82, BNA3, YIL046W-A, YNL277W-A

lacZ - wt vs TF mutant (indirect evidence; Dormer 2000, PMID 10921921). Strain S288c. Condition: 0,1mM Cadmium 2h. Genes positively regulated (1):
GSH1

Western blot - wt vs TF mutant (indirect evidence; Aranda 2004, PMID 15066780). Strain S288c. Condition: 1 g/L acetaldehyde (1H). Genes positively regulated (6):
STR3, MUP3, MET3, MET17, OYE3, MET16

Western blot - wt vs TF mutant (indirect evidence; Aranda 2004, PMID 15066780). Strain S288c. Condition: log-phase growth; 2 % glucose YPD. Genes positively regulated (1):
MET17

lacZ - wt vs TF mutant (indirect evidence; Kaur 2007, PMID 17435223). Strain S288c. Condition: minimal ammonium medium lacking methionine (sulphur limitation, derepressing conditions). Genes positively regulated (1):
YCT1

RT-PCR - wt vs TF mutant (indirect evidence; Su 2008, PMID 18308733). Strain BF264-15D. Condition: wt versus  MET32-1 ( tyrosine residue change at position 145 to a termination codon)  SC media 25.C. Genes positively regulated (1):
MET28

RT-PCR - wt vs TF mutant (indirect evidence; Su 2008, PMID 18308733). Strain BF264-15D. Condition: wt versus  MET32-1 ( tyrosine residue change at position 145 to a termination codon)  SC media 37.C. Genes positively regulated (1):
MET28

RT-PCR - wt vs TF mutant (indirect evidence; Su 2008, PMID 18308733). Strain BF264-15D. Condition: met31met32DELTA double deletion mutant vs met32DELTA single mutant SC media 30.C  lacking methionine. Genes positively regulated (3):
MET3, MET17, MET16

Microarray analysis - wt vs TF mutant (indirect evidence; Pereira 2008, PMID 18794233). Strain YPH98. Condition: 135 min at 30.C in YNB medium + 20microM chromate. Genes negatively regulated (17):
SEO1, RAD59, RMD6, MXR1, AAD16, MUP1, CYS4, MET3, MET14, YLR302C, MET17, YML131W, AAD14, MET2, YNL134C, AAD15, CYS3

Microarray analysis - wt vs TF mutant (indirect evidence; Pereira 2008, PMID 18794233). Strain YPH98. Condition: 135 min at 30.C in YNB medium + 20microM chromate. Genes positively regulated (22):
SUL1, CRF1, MET32, AAD6, PDC6, BNR1, OPT1, DAL5, AAD10, MHT1, MMP1, HSU1, JLP1, YCT1, YMR090W, BDS1, YOL163W, YOL150C, ASE1, ISU1, LEE1, HSP26

Microarray analysis - wt vs TF mutant (indirect evidence; Lee 2010, PMID 19940020). Strain W303 (met4::GAL-MET4 met30DELTA met31DELTA met32DELTA). Condition: Shift from YEP + 2% raffinose to YEP + 2-3% galactose. Genes negatively regulated (5):
SAM2, MET6, MUP1, SAM1, MET17

Microarray analysis - wt vs TF mutant (indirect evidence; Lee 2010, PMID 19940020). Strain W303 (met4::GAL-MET4 met30DELTA met31DELTA met32DELTA). Condition: Shift from YEP + 2% raffinose to YEP + 2-3% galactose. Genes positively regulated (1):
CYS3

Microarray analysis - WT vs TF Deletion (indirect evidence; Reimand 2010, PMID 20385592). Strain BY4741; S288C; R1158. Condition: Standard YPD conditions Dataset ewxtracted from The Longhorn Array Database (LAD). Transcription factor gene deletion. Genes negatively regulated (14):
PHO5, PHO89, MRX19, PHM6, MAM1, HOS2, YGR073C, SPL2, RIX7, BOS1, RCH1, YET2, IZH4, IZH2

Microarray analysis - WT vs TF Deletion (indirect evidence; Reimand 2010, PMID 20385592). Strain BY4741; S288C; R1158. Condition: Standard YPD conditions Dataset ewxtracted from The Longhorn Array Database (LAD). Transcription factor gene deletion. Genes positively regulated (19):
YDL211C, STE7, YDR034C-A, YDR193W, MET32, YFL068W, YHR217C, YHR219W, FLX1, MHO1, BAT2, GAP1, EUC1, FYV6, YDJ1, AKR2, YRF1-7, GPI2, SWI1

RT-PCR - wt vs TF mutant (indirect evidence; Cormier 2010, PMID 20392822). Strain W303. Condition: wt vs DELTAmet31DELTAmet32: cells were grown to early log phase in YPD medium and exposed to 0.5 mM Cd2+. Genes positively regulated (1):
PDC6

RT-PCR - wt vs TF mutant (indirect evidence; Cormier 2010, PMID 20392822). Strain W303. Condition: wt vs DELTAmet32: cells were grown to early log phase in YPD medium and exposed to 0.5 mM Cd2+. Genes positively regulated (1):
PDC6

Northern blot - wt vs TF mutant (indirect evidence; Carrillo 2012, PMID 22438580). Strain W303. Condition: 90 min of Met4 induction. Genes positively regulated (7):
MUP1, MET28, GSH1, MET3, MET14, MET22, MET16

Microarray analysis - wt vs TF mutant (indirect evidence; Petti 2012, PMID 22696679). Strain S288c. Condition: methionine depletion. Genes positively regulated (15):
VBA2, CRF1, MET32, AAD16, AGP3, PDC6, SOA1, JLP1, YCT1, GRX8, BDS1, YOL163W, YOL162W, SAM3, URN1

RT-PCR - wt vs. TF double mutant (indirect evidence; Rajakumar 2020, PMID 32648914). Strain W303. Condition: SD medium (0.13mM Met), 30.C, 180 r.p.m, 24h. Genes positively regulated (3):
CHO2, OPI3, DGA1

Northern blot - wt vs TF mutant (indirect evidence; Blaiseau 1997, PMID 9199298). Strain S288c. Condition: medium without metionine for 80min. Genes positively regulated (3):
MET3, MET14, MET17

Microarray analysis - wt vs TF mutant (indirect evidence; Moxley 2009, PMID 19346491). Strain BY4741. Condition: YNB media. Genes positively regulated (5083):
YAL064W-B, YSA1, CYC8, YBR113W, RAD16, TFC1, TPS1, VMA2, ATG14, OPY1, SHE3, CCZ1, AGP2, CKS1, IRA1, ADH5, MRPS9, RTC2, YSW1, ARA1, TBS1, SPP381, RIB7, CNS1, ICS2,
AMN1, IFA38, CDC28, TOS1, YSY6, EXO5, ARL1, UBS1, TYR1, PEX32, SSE2, NPL4, SEC66, SMY2, UMP1, YBR174C, SWD3, ECM31, EHT1, YBR178W, FZO1, DTR1, SMP1, YPC1, YBR184W,
MBA1, PCH2, GDT1, NTC20, RPS9B, YBR190W, RPL21A, RIM2, AIM4, PGI1, YBR197C, TAF5, BEM1, DER1, COS111, LDH1, KTR3, YBR206W, FTH1, DUR12, YBR209W, ERV15, AME1, MET8, SDS24,
HPC2, YBP1, PYC2, YBR220C, PDB1, PCS60, YBR224W, YBR225W, YBR226C, MCX1, SLX1, ROT2, SWC5, YBR232C, PBP2, ARC40, VHC1, ABD1, PRP5, AAG1, THI2, VVS1, YBR242W, ALG7, GPX2,
ISW1, RRT2, ENP1, HIS7, SPO23, MRPS5, DUT1, SRB6, TRS20, MTC4, POP4, YBR259W, TAE1, MIC12, SHM1, YPT10, TSC10, REI1, SLM6, MRPL37, SDH8, EFM2, HSM3, UBX7, CHK1,
RIF1, PPS1, YBR277C, PAF1, SAF1, DUG2, MRPL27, SSH1, YBR284W, HAB1, APE3, YBR287W, APM3, SNF5, BSD2, CTP1, YBR292C, VBA2, SUL1, PCA1, PHO89, MAL33, MAL32, YBR300C, PAU24,
COS2, YCL076W, GEX1, VBA3, HMLALPHA1, YCL065W, CHA1, VAC17, MRC1, KRR1, FYV5, PRD1, PEX34, KAR4, SPB1, PBN1, APA1, SPS22, POF1, EMC1, MGR1, PDI1, YCL041C, YCL042W, GLK1,
GID7, ATG22, GRX1, LSB5, STE50, HIS4, BIK1, RNQ1, FRM2, AGP1, YCL023C, KCC4, LEU2, NFS1, DCC1, BUD3, GBP2, SGF29, ILV6, STP22, CWH36, LDB16, YCL002C, RER1, YCL001W-A,
CDC10, MRPL32, YCP4, CIT2, YCR006C, DFP3, SAT4, ADY2, ADP1, PGK1, YCR013C, POL4, CTO1, RBP95, CWH43, YCR018C-A, PET18, MAK31, YCR023C, SLM5, PMP1, YCR025C, NPP1, RHB1, RPS14A,
BPH1, SNT1, ELO2, RRP43, RBK1, PHO87, BUD5, MATALPHA2, MATALPHA1, YCR041W, TAF2, YCR043C, RRT12, BUD23, YCR049C, ARE1, YCR050C, ACL1, RSC6, CTR86, PWP2, YIH1, TAH1, TVS1, YCR064C,
BUD31, HCM1, RAD18, SED4, ATG15, CPR4, SSK22, ERS1, FUB1, SRB8, AHC2, TRX3, TUP1, YCR085W, CSM1, YCR087W, YCR087C-A, ABP1, FIG2, YCR090C, KIN82, MSH3, CDC39, CDC50, OCA4,
HMRA1, GIT1, EMA35, YCR102C, YCR102W-A, PAU3, ADH7, RDS1, COS7, MPH2, SOR2, HXT15, THI13, AAD4, YDL242W, YDL241W, LRG1, ADY3, GUD1, YPD1, MFG1, OST4, BRE4, PTP1, SSB1,
YDL228C, HO, GCS1, SHS1, WHI4, HBT1, FMP45, YDL221W, CDC13, DTD1, YDL218W, TIM22, RRI1, GDH2, NOP6, SHR3, YDL211C, UGA4, CWC2, NHP2, GLE1, YCX1, HEM3, RTN2, MRPL11,
MGT1, YDL199C, GGC1, ASF2, SEC31, NUS1, ARF1, RPL35A, UFD2, RBS1, PPH22, YDL186W, VMA1, RPL41A, MRX19, INH1, AIT1, PCL9, DLD2, YDL177C, GID12, AIR2, DLD1, YDL172C, GLT1,
UGX2, SFA1, NRP1, FAP7, CDC36, CDC9, YDL163W, YDL162C, ENT1, DHH1, STE7, YDL158C, DMO2, CMR1, CLB3, MSH5, YDL152W, BUD30, RPC53, ATG9, NOP14, RPN5, LDB17, COP1, YDL144C,
CRD1, BPL1, RPO21, SCM3, RGT2, ARF2, RPL35B, RDI1, PPH21, RPL41B, SRF1, RPP1B, YDL129W, VCX1, PCL2, CDC48, HNT1, YDL124W, SNA4, UBP1, EXP1, YFH1, HEM25, CYK3, NUP84,
IWR1, ATG20, TRM3, RRP42, TMA17, YDL109C, KIN28, MSS2, PHO2, NSE4, QRI7, QRI1, POL3, DUN1, GET3, BUG1, SNU23, RPN6, YDL096C, PMT1, YDL094C, PMT5, SRP14, UBX3, RAM1,
NUR1, ASM4, LUC7, YDL086W, NDE2, SUB2, RPS16B, RPL13A, RPP1A, MRK1, MDH3, VAM6, RPL31A, AHK1, YET3, YDL071C, BDF2, CBS1, YDL068W, COX9, IDP1, PEX19, UBC9, SYO1, YDL062W,
RPS29B, TSR1, RAD59, USO1, YDL057W, PSA1, MCH1, PBP4, SLC1, LHP1, YDL050C, KNH1, STP4, MRP10, FAD1, MTF2, PRP11, SIR2, NAT1, PRM7, YDL038C, BSC1, PUS9, GPR1, YDL034W,
SLM3, YDL032W, DBP10, PRP9, ARP2, MPS1, MRX9, YDL026W, RTK1, YDL023C, GPD1, GPM2, RPN4, OSH2, ERP3, CDC7, YDL016C, NOP1, YDL012C, GRX6, YDL009C, APC11, RPT2, PTC1, MED2,
ATP16, MCD1, NHP10, RMD1, YRB1, RCR2, RAD57, SOK1, TRP1, YDR008C, GAL3, YDR010C, SNQ2, RPL4B, PSF1, RAD61, YDR015C, DAD1, KCS1, MLG1, GCV1, DAS2, FAL1, ATG31, RPS11A,
NSI1, REG1, YDR029W, RAD28, MIX14, PST2, LYS14, YDR034C-A, ARO3, KRS1, ENA5, ENA1, RSM10, NRG1, HEM13, BAP3, HEM12, YDR048C, VMS1, TPI1, DET1, YDR053W, CDC34, PST1, EMC10,
YOS9, TGL2, UBC5, MAK21, YDR061W, AIM7, RRG1, RTR2, OCA6, DOS2, DOA4, FMP16, PAA1, IPT1, SNF11, TPS2, PPH3, RAD55, SED1, SHU2, PET100, VPS41, PDC2, STN1, RRP8,
TVP23, AFR1, SSS1, RRP1, VTC5, ILT1, RLI1, UBC13, DNF2, YDR094W, YDR095C, GIS1, TVP15, ARX1, YDR102C, SPO71, TMS1, TMN2, TRS85, YDR109C, FOB1, ALT2, YDR112W, PDS1, YDR114C,
MRX14, MRPL1, TMA64, APC4, VBA4, TRM1, DPB4, INO2, YDR124W, ECM18, SWF1, ARO1, MTC5, FIN1, MRX16, YDR133C, CCW22, YCF1, RGP1, DOP1, PEX7, SAN1, TAF12, SWI5, YDR149C,
NUM1, CTH1, GIR2, YDR154C, CPR1, RPA14, YDR157W, HOM2, SAC3, SSY1, ACL4, NBP2, SEC1, SEC5, TAF10, CDC37, STB3, SEC7, HSP42, ARG82, RSM24, NGG1, UBC1, SDH4, CSN9,
NVJ3, SCC2, SAS4, PLP1, ATC1, UPS3, SND1, YDR187C, CCT6, SLY1, RVB1, YDR193W, MSS116, CAB5, CBS2, RKM2, YDR199W, VPS64, SPC19, RAV2, YDR203W, COQ4, MSC2, EBS1, MSS4,
YDR209C, GCD6, TCP1, UPC2, AHA1, ADR1, RAD9, MFB1, YDR220C, GTB1, YDR222W, CRF1, HTB1, HTA1, ADK1, SIR4, PCF11, IVY1, YDR230W, COX20, HEM1, RTN1, PRP42, FMN1, MRPL7,
SEC26, YDR239C, SNU56, BUD26, PRP28, MNN10, TRS23, VHS1, YDR248C, YDR250C, PAM1, BTT1, MET32, CHL4, RMD5, CTA1, RKM4, HSP78, YAP6, SWM1, EXG2, YDR262W, DIN7, AKR1, PEX10,
HEL2, CIA1, MSW1, YDR269C, CCC2, YDR271C, GLO2, DON1, YDR274C, TLD1, PMP3, MTH1, YDR278C, RNH202, RRP45, PHM6, MRX10, DPP1, INM2, NSE3, RTT103, SRP101, SSD1, DPL1, HDA2,
MHR1, SUR2, ATP5, BFR2, PRO1, RSC3, CPR5, HNT2, PFU1, PMT7, SRB7, GIC2, TFB1, SSF2, PIB1, RAD34, OMS1, HIM1, MCM21, YFT2, SWA2, ASP1, MRPL35, TIM11, PEP7,
YCG1, YDR327W, SKP1, PEX3, UBX5, GPI8, RQC1, SWR1, MSN5, MRX8, YDR338C, YDR340W, YDR341C, HXT7, HXT6, YDR344C, SVF1, MRP1, PAL1, YPS7, ATP22, SBE2, YPQ2, TRR1, TRP4,
YDR355C, SPC110, EAF1, BCP1, ESC2, SEM1, CDC40, MOR1, KEI1, YPR1, XRS2, DXO1, PHO92, BCS1, ARH1, LSM6, RGA2, ARO10, YRA1, NKP1, EFT2, MUS81, CIN10, RVS167, SAC7,
UBA2, IAT4, SPT3, SHE9, RPT3, SXM1, YDR396W, NCB2, UTP5, URH1, YDR401W, DIT2, DIT1, RPB7, MRP20, PDR15, TRS120, ADE8, SIZ1, STE14, DFM1, RRP17, YDR413C, YDR415C, SYF1,
YDR417C, RAD30, HKR1, ARO80, SIP1, DYN2, SNX41, RPN9, BNA7, TIF35, CYM1, YDR431W, NPL3, YDR433W, GPI17, PPM1, PPZ2, GPI19, THI74, LRS4, DOT1, APT2, YDR442W, YDR445C, ECM11,
RPS17B, ADA2, UTP6, RPS18A, PPN1, GUK1, NHX1, TOM1, HEH2, MFA1, MRPL28, STP1, SPP41, RMT2, PKH3, YDR467C, TLG1, SDC1, UGO1, RPL27B, TRS31, PRP3, YDR474C, JIP4, SNF1,
SNM1, PEX29, DIG2, PHO8, CWC21, KRE2, RIB3, PAC11, SLD5, PKH1, YDR491C, IZH1, MZM1, RSM28, VPS3, PUF6, ITR1, SEC20, LCD1, RPL37B, PLM2, SAM2, LPP1, SPG3, PSP1,
GMC1, GIN4, GNP1, YDR509W, SMT3, SDH7, EMI1, YDR514C, SLF1, EMI2, GRH1, FPR2, SPS2, SPS1, AGE1, API2, SNA2, YDR526C, RBA50, HLR1, QCR7, APA2, CAB1, KRE28, HSP31,
FIT1, YDR535C, STL1, YDR537C, PAD1, FDC1, IRC4, YDR541C, PAU10, YDR543C, YDR544C, YRF1-1, YEL077C, YEL075C, YEL074W, YEL073C, DLD3, DSF1, HXT13, YEL067C, HPA3, SIT1, AVT2, CAN1, NPR2,
CIN8, PRB1, PCM1, SDD1, POL5, RPL12A, MAK10, VMA8, RML2, PAU2, FRD1, GLY1, YEL045C, IES6, GTA1, GDA1, YEF1, UTR2, RAD23, ANP1, UTR5, HYP2, MTC7, MCM3, SPF1,
ECM10, BUD16, YEL028W, VMA3, SNU13, YEL025C, RIP1, YEL023C, GEA2, URA3, PXP1, MMS21, EAF5, PMP2, GTT3, NPP2, EDC3, YEL014C, GLC3, YEL010W, MIT1, YEA6, VAB2, YEA4, GIM4,
IRC22, MNN1, NOP16, PMI40, FMP52, YND1, NUG1, PAC2, TMA20, SEC3, NTF2, YER010C, TIR1, PRE1, PRP22, HEM14, FAA2, BIM1, ISC1, SBH2, RPN3, SRB4, PRO3, GCD11, CHO1,
GAL83, MIG3, SMB1, YPT31, FIR1, ZRG8, YER034W, EDC2, PHM8, KRE29, YER039C-A, GLN3, YEN1, MXR1, SAH1, ERG28, MEI4, ACA1, SPO73, SAP1, ISD11, TPA1, JHD1, HOM3, PIC2,
HIS1, FCY2, RPL34A, HMF1, PET117, FCY21, FCY22, CEM1, GPP2, THO1, ICL1, RRT13, YER066C-A, RGI1, MOT2, ARG56, RNR1, TDA2, VTC1, ALD5, PTP3, MRX1, ICP55, YER079W, AIM9,
GET2, YER084W, LDM1, ILV1, SBH1, DOT6, PTC2, TRP2, MET6, YER091C-A, TSC11, AIM11, PUP3, RAD51, SHC1, YER097W, UBP9, PRS2, UBC6, AST2, RPS8B, RTT105, NUP157, MAM1, GLE2,
FLO8, KAP123, LSM4, TMN3, BOI2, SPR6, RPL23B, SHO1, AVT6, YER119C-A, SCS2, YER121W, GLO3, DSE1, RSP5, NSA2, LCP5, VFA1, SAK1, COM2, RPS26B, PMD1, GLC7, YER134C, YER137C,
YER138W-A, EMP65, COX15, MAG1, DDI1, UBP5, FTR1, LSM5, SCC4, SPT15, SPI1, UBP3, YER152C, PET122, BEM2, MYG1, YER158C, BUR6, RAD4, CHD1, PAB1, DNF1, BCK2, CCA1, RPH1,
ADK2, RAD3, BRR2, RAD24, GRX4, TMT1, ECM32, PDA1, DMC1, ISC10, FMP10, FAU1, TOG1, YER186C, YER187W, YER188W, YRF1-2, YFL068W, YFL067W, YFL066C, YFL065C, YFL064C, COS4, DDI3, SNO3,
SNZ3, AAD16, AAD6, AGP3, AQY3, DAK2, ZNF1, YFL051C, ALR2, SWP82, EMP47, RGD2, FMP32, SEC53, LAM5, FET5, YFL040W, ACT1, YPT1, TUB2, RPO41, MOB2, RPL22B, RIM15, YFL032W,
HAC1, AGX1, CAK1, CAF16, STE2, BST1, EPL1, BUD27, FRS2, GAT1, PAU5, LPD1, SMX2, GNA1, MDJ1, YFL015C, HSP12, IES1, YFL012W, HXT10, AUA1, WWM1, CDC4, SMC1, BLM10,
YFL006W, SEC4, VTC2, MSH4, SPB4, DEG1, LOC1, NIC96, YPI1, RPN11, YFR006W, YFH7, FAR7, GCN20, UBP6, DCV1, CMK1, GSY1, AIP5, IGD1, YFR018C, CSS2, ATG18, ROG3, PES4,
LSB3, HIS2, ULI1, ECO1, CDC14, PTR3, MET10, RPL2A, RRT5, RPL29, QCR6, PHO4, YFR035C, CDC26, RSC8, IRC5, SAP155, ERJ5, KEG1, MRX20, CNN1, BNA6, RMD8, KGD4, PRE4,
RET2, RPN12, HXK1, YFR054C, YFR056C, IRC7, YFR057W, COS12, YGL262W, PAU11, YGL260W, YPS5, MNT2, ADH4, ZRT1, FZF1, HXK2, RTG2, HFM1, RMR1, ZIP2, PDE1, BRR6, RAI1, RTF1,
TAD1, ANK1, KAP114, DOC1, YGL239C, CSE1, YGL235W, ADE57, SEC15, TAN1, EMC4, YGL230C, SHE10, VID30, OST5, MTC3, VRG4, SDT1, EDC1, BOL2, YGL218W, YGL217C, KIP3, CLG1, YGL214W,
SKI8, VAM7, NCS6, YPT32, SIP2, CHC1, POX1, KEX1, ARO8, MCM6, EMP24, YGL199C, YIP4, MDS3, DSD1, GCN1, HOS2, YGL193C, IME4, COX13, CDC55, RPS26A, YGL188C, COX4, TPN1,
YGL185C, STR3, YGL182C, GTS1, ATG1, MPT5, YGL177W, YGL176C, SAE2, BUD13, XRN1, NUP49, ROK1, SPO74, SUA5, HUR1, PMR1, CUP2, YGL165C, RAD54, SUT1, YIP5, YGL159W, AMS1, CDC43,
LYS5, PEX14, YGL152C, YGL149W, ARO2, RPL9A, RRT6, TIP20, ROG1, MRF1, GPI10, HUL5, YGL140C, FLC3, YGL138C, SEC27, RPL1B, PCL10, YGL132W, SNT2, CEG1, RSM23, CWC23, SCS3, MET13,
MON1, RPS2, NAB2, GPG1, PRP43, YGL118C, ARO5, CDC20, SNF4, YGL114W, SLD3, TAF6, NSA1, CUE3, YGL109W, YGL108C, RMD9, MLC1, ARC1, VPS73, RPL28, YGL102C, YGK1, SEH1, LSG1,
USE1, SRM1, TOS8, PAN2, SPC105, NUP145, NBP35, LIF1, MF(ALPHA)2, YGL088W, MMS2, MAD1, LCL3, GUP1, MIY3, YGL081W, MPC1, KXD1, DBP3, HNM1, RPL7A, MPS2, YGL074C, HSF1, YGL072C,
RPB9, MNP1, SGF73, ALG2, MRH4, PYC1, PKP2, RAD6, GEP7, SDS23, OLE1, ERV14, PRM8, YGL052W, MST27, TYW3, TIF4632, RPT6, ALG13, RIM8, RNA15, DST1, YGL042C, HEM2, YGL039W,
OCH1, PNC1, VIR1, MIG1, YGL034C, HOP2, AGA2, RPL24A, SCW11, CWH41, TRP5, PGD1, PIB2, STT3, ALK1, GET1, CKB1, JAC1, ATE1, BIL2, PUF4, PDR1, ERG4, SCL1, MPO1,
LEU1, PMA1, BRP1, COG7, RPN14, CDH1, ERP6, ERG26, EFM5, SWC4, CUL3, PEX31, TFG2, PRP18, ECT1, STF2, SEC9, NMA2, YGR011W, MCY1, SNU71, YGR016W, YGR017W, YGR018C, UGA1,
VMA7, DPC29, YGR022C, MTL1, THG1, YGR025W, YGR026W, RPS25A, MSP1, ERV1, POP6, IMO32, GSC2, TIM21, YGR035C, CAX4, ACB1, ORM1, YGR039W, KSS1, BUD9, MTE1, NQM1, RME1, YGR045C,
TAM41, TFC4, UFD1, SCM4, YGR050C, YGR051C, FMP48, MCO32, YGR054W, MUP1, RSC1, LST7, PEF1, ERG25, ADE6, COX18, SPT4, YGR064W, VHT1, GID10, YGR067C, ART5, YGR069W, ROM1, ENV11,
UPF3, YGR073C, SMD1, PRP38, MRPL25, PAC10, YGR079W, TWF1, SLX9, TOM20, GCD2, MRP13, RPL11B, PIL1, PDC6, NNF2, UTP22, PRP31, DRN1, VAS1, RRP46, TPC1, ASK10, ESP1, TEL2,
MDR1, PCP1, GTF1, NOP7, SRB5, VMA21, VOA1, YGR107W, CLB1, CLD1, YGR111W, SHY1, DAM1, YGR114C, SPT6, YGR117C, NUP57, COG2, MEP1, YGR122W, PPT1, ASN2, VSB1, YGR126W, UTP8,
SYF2, YGR130C, PHB1, PEX4, CAF130, PRE9, LSB1, YGR137W, TPO2, YGR139W, CBF2, VPS62, BTN2, SKN1, THI4, ENP2, ECL1, NAT2, RPL24B, GPC1, CCM1, RSR1, YGR153W, GTO1, CYS4,
PTI1, CHO2, MTR3, NSR1, YGR160W, RTS3, TIF4631, GTR2, YGR164W, MRPS35, TRS65, CLC1, PEX35, PUS6, PSD2, MSM1, YIP1, RBG2, CBP4, ERG1, YGR176W, ATF2, PBP1, OKP1, RNR4,
TIM13, YGR182C, QCR9, UBR1, TFG1, HGH1, BUB1, CRH1, YGR190C, HIP1, TDH3, PDX1, XKS1, SKI6, FYV8, SNG1, PMT6, ELP2, YGR201C, PCT1, YCH1, ADE3, TDA10, MVB12, CIR1,
SER2, TRX2, YGR210C, ZPR1, SLI1, RTA1, RPS0A, RSM27, GPI1, CCH1, CRM1, MRPL9, TOS2, HSV2, AZR1, AMA1, YGR226C, DIE2, YGR228W, SMI1, BNS1, PHB2, NAS6, YHB1, MIC26,
SPG1, KEL2, PEX21, PFK1, YGR242W, MPC3, LSC2, SDA1, BRF1, CPD1, SOL4, MGA1, RIE1, NOP19, GCN5, PUP2, COQ6, GND2, MTM1, RAD2, YGR259C, TNA1, APL6, SAY1, MES1,
YGR265W, FOL2, HUA1, YGR269W, YTA7, SLH1, YGR272C, YGR273C, RTT102, RNH70, CAB4, CWC22, SCW4, YOR1, BGL2, UPA1, ERV29, ZUO1, BIO2, IMA1, MAL11, YGR290W, MAL12, YGR293C, PAU12,
COS6, YRF1-3, YHL050C, YHL049C, COS8, ARN2, PAU13, PXP3, ECM34, YHL042W, YHL041W, ARN1, EFM1, YHL037C, MUP3, SBP1, GUT1, GOS1, ECM29, OCA5, WSC4, YHL026C, SNF6, NPR3, SPO11,
AIM17, OPI1, APM2, MCO14, YHL017W, DUR3, RPS20, YLF2, OTU2, YHL012W, PRS3, ETP1, YAP3, YHL008C, STE20, SHU1, YHL005C, MRP4, LAG1, HSE1, RPL14B, OSH7, QCR10, LEU5, TCD1,
NEM1, GPA1, TIM10, STP2, ERG11, SOD2, TDA3, DIA4, VPS29, ARD1, SPO13, YSC84, YSC83, ARG4, DED81, YHR020W, RPS27B, ECM12, YHR022C, MAS2, THR1, RPN1, DAP2, YHI9, SLT2,
